Ortholog: kinesin family member 20
KEGG ortholog K10402
Symbol: KIF20

Pathways:
- Motor proteins (map04814)

Diseases:
- Restrictive cardiomyopathy (H01219)

Functional classification:
- KEGG Orthology (KO) > Brite Hierarchies > Protein families: genetic information processing > Membrane trafficking
- KEGG Orthology (KO) > Brite Hierarchies > Protein families: genetic information processing > Chromosome and associated proteins
- KEGG Orthology (KO) > Brite Hierarchies > Protein families: signaling and cellular processes > Cytoskeleton proteins
- Membrane trafficking > Endosome - Golgi transport > Rab GTPases and associated proteins > Rab associated proteins
- Chromosome and associated proteins > Eukaryotic type > Centrosome formation proteins > Spindle formation proteins
- Cytoskeleton proteins > Eukaryotic cytoskeleton proteins > Microtubules > Tubulin-binding proteins > Kinesins

Genes in model organisms:
- Homo sapiens (human): KIF20A, KIF20B
- Mus musculus (house mouse): Kif20a, Kif20b
- Drosophila melanogaster (fruit fly): sub
- Rattus norvegicus (rat): Kif20b, Kif20a
- Danio rerio (zebrafish): kif20bb, kif20a, zgc:56231, kif20ba

Cross-references:
- GO: 0003777

References:
- Abaza A et al. M phase phosphoprotein 1 is a human plus-end-directed kinesin-related protein required for cytokinesis. J Biol Chem 278:27844-52 (2003) doi:10.1074/jbc.M304522200
- Neef R et al. Phosphorylation of mitotic kinesin-like protein 2 by polo-like kinase 1 is required for cytokinesis. J Cell Biol 162:863-75 (2003) doi:10.1083/jcb.200306009
